Cand2 (MGI:MGI:1914338)
GO-CAM causal activity model. Organism: Mus musculus.

Annotated activities:
- Cand2 has TBP-class protein binding [PMID 10441524]
Other statements:
- Cand2 (located in nucleus) [PMID 10441524]